Pathway: phosphatidylcholine biosynthesis
Organism: Scheffersomyces stipitis (strain ATCC 58785 / CBS 6054 / NBRC 10063 / NRRL Y-11545) (Yeast) (Pichia stipitis)

Class: Phospholipid metabolism

Member: Phosphatidylethanolamine N-methyltransferase, gene CHO2, UniProt A3LQW6, EC 2.1.1.17
  a 1,2-diacyl-sn-glycero-3-phosphoethanolamine + S-adenosyl-L-methionine = a 1,2-diacyl-sn-glycero-3-phospho-N-methylethanolamine + S-adenosyl-L-homocysteine + H(+) [RHEA:11164]
  Location: Endoplasmic reticulum membrane; Multi-pass membrane protein
  Evidence for the pathway: by sequence model
